Pathway figure: Statins: a repurposed drug to fight cancer
Paper: Statins: a repurposed drug to fight cancer. Wen Jiang, et al. J Exp Clin Cancer Res. 2021;40:241. PMC8306262, F4
Automatic matches of the figure's words to Homo sapiens gene names (unchecked): KLHL27, GPX4, GCH1
Automatic matches of the figure's words to Mus musculus gene names (unchecked): Ipp, Gpx4, Gch1

Caption: The relationship between statins and ferroptosis. Iron overload, lipid reactive oxygen species (ROS) accumulation, and lipid peroxidation are prerequisites for the activation of cell death by ferroptosis. Ferroptosis is governed by three antioxidant axes, i.e., the GSH/GPX4, FSP1/CoQ10/NAD(P)H and GCH1/BH4 axes. The FSP1/CoQ10/NAD(P)H axis relies on the mevalonate pathway to generate CoQ10. IPP, the precursor of CoQ10, is also a limiting substrate for enzymatic isopentenylation of Sec-tRNA, thereby influencing the expression of GPX4. Statins regulate the GSH/GPX4 and FSP1/CoQ10/NAD(P)H axes via the mevalonate pathway, thereby inducing cell death by ferroptosis
